Kinetic measurements of one enzymatic reaction
Homo sapiens: aldehyde dehydrogenase (NAD+) (EC 1.2.1.3), ALDH9A1 (P49189). Source: Human aldehyde dehydrogenase. Activity with aldehyde metabolites of monoamines, diamines, and polyamines (PMID 2071588).
  forward direction; tissue liver; rate law Michaelis-Menten; pH 7.4, 25 °C; Km(4-Guanidinobutanal) 8.3e-06 ± 1.3e-06 M, kcat/Km(4-Guanidinobutanal) 1.667 l g^-1 s^-1, kcat 1.333e-05 ± 1.667e-06 mol s^-1 g^-1, concentration(NAD+) 0.001 M
Homo sapiens: aldehyde dehydrogenase (NAD+) (EC 1.2.1.3), ALDH9A1 (P49189). Source: Kinetic and structural analysis of human ALDH9A1 (PMID 30914451).
  forward direction; rate law Allosteric feedback inhibition; recombinant; 30 °C; Vmax 1.9e-06 ± 1e-07 mol s^-1 g^-1, Km(4-Guanidinobutanal) 2.1e-05 ± 2e-06 M, Ki(4-Guanidinobutanal) 0.00723 ± 0.00165 M, concentration(4-Guanidinobutanal) 0 to 0.001 M, concentration(NAD+) 0.001 M

Reaction: NAD+ + H2O + 4-Guanidinobutanal <-> NADH + H+ + 4-Guanidinobutanoate (SABIO-RK)
Pathways: Arginine and proline metabolism; Metabolic pathways
KEGG Reaction: R03177
MetaNetX Reaction: MNXR100083
Rhea Reaction: 14384
MetaCyc Reaction: 1.2.1.54-RXN